Long-chain-fatty-acid--CoA ligase 3 (FAA3, YIL009W, UniProt P39002); also called Fatty acid activator 3, Long-chain acyl-CoA synthetase 3

Organism: Saccharomyces cerevisiae S288C
EC: 6.2.1.3
General function: Involved in catalytic activity
Specific function: Esterification, concomitant with transport, of endogenous long-chain fatty acids into metabolically active CoA thioesters for subsequent degradation or incorporation into phospholipids. This enzyme acts preferentially on C16 and C18 fatty acids with a cis-double bond at C-9-C-10

Pathways:
Biosynthesis of unsaturated fatty acids (PW002403); Biosynthesis of unsaturated fatty acids (docosanoyl) (PW002408); Biosynthesis of unsaturated fatty acids (tetracosanoyl-CoA) (PW002404); Fatty acid metabolism (PW002460); Biosynthesis of unsaturated fatty acids (ec01040); Fatty acid metabolism (ec00071)

Reactions:
Palmitic acid + Adenosine triphosphate + Coenzyme A => Adenosine monophosphate + Pyrophosphate + Palmityl-CoA
Adenosine triphosphate + Coenzyme A + Palmitic acid <=> Adenosine monophosphate + Pyrophosphate + Palmityl-CoA
Adenosine triphosphate + Coenzyme A + palmitoleic acid <=> Adenosine monophosphate + Pyrophosphate + hexadec-2-enoyl-CoA
stearic acid + Adenosine triphosphate + Coenzyme A <=> Adenosine monophosphate + Pyrophosphate + stearoyl-CoA
Adenosine triphosphate + Coenzyme A + Oleic acid <=> Adenosine monophosphate + Pyrophosphate + oleoyl-CoA
Adenosine triphosphate + Linoleic acid + Coenzyme A <=> Adenosine monophosphate + Pyrophosphate

Metabolites:
Coenzyme A; Palmitic acid; Adenosine monophosphate; Adenosine triphosphate; 4-Phospho-L-aspartic acid; Pyrophosphate; Palmityl-CoA; hexadec-2-enoyl-CoA; palmitoyl-CoA; myristoyl-CoA; stearoyl-CoA; oleoyl-CoA; myristic acid; Myristoleic acid; palmitoleic acid; stearic acid; Linoleic acid

Gene Ontology:
Function: catalytic activity
Process: metabolic process

References:
PMID 8027063, PMID 9169870, PMID 17322287, PMID 8206942, PMID 14562106